Automatic matches of the figure's words to Homo sapiens gene names (unchecked): CTNNB1, STAT3, JAK2, FOXO1
Automatic matches of the figure's words to Mus musculus gene names (unchecked): Ctnnb1, Stat3, Jak2, Foxo1

Caption: Enhance GLP-1R signaling pathway.
Paper: Molecular Mechanism of Puerarin Against Diabetes and its Complications. Yi-ling Bai, et al. Front Pharmacol. 2021;12:780419. PMC8764238, F1
Pathway figure: Molecular Mechanism of Puerarin Against Diabetes and its Complications
